Pathway figure: TWEAK-Fn14 signaling system may play a role in stroke pathophysiology
Paper: A Soluble Fn14-Fc Decoy Receptor Reduces Infarct Volume in a Murine Model of Cerebral Ischemia. Manuel Yepes, et al. Am J Pathol. 2005 Feb;166(2):511-520. PMC1602337, F9
Possible Homo sapiens genes, matched automatically to the figure's text: TRAF2, TRAF5, TRAF1, TRAF3
Possible Mus musculus genes, matched automatically to the figure's text: Traf2, Traf5, Traf1, Traf3

Caption: The TWEAK-Fn14 signaling system may play a role in stroke pathophysiology. We have shown here that focal cerebral ischemia promotes an increase in TWEAK and Fn14 expression in the ischemic penumbra. We propose that TWEAK binding to Fn14 cell surface receptors would then induce TNFR-associated factor (TRAF) 1, 2, 3, and 5 binding to the TRAF binding site (TBS) on the Fn14 cytoplasmic tail. NF-κB, ERK, and/or JNK pathway activation would then stimulate cellular production of proinflammatory cytokines and apoptotic factors, resulting in neurotoxicity and brain injury. We hypothesize that administration of the soluble Fn14-Fc decoy receptor into the brain prevents endogenous TWEAK from binding to Fn14 cell surface receptors and thereby reduces ischemia-mediated cell death.
